polysialic-acid O-acetyltransferase
Rhea reaction RHEA:11608

Enzyme classification: EC 2.3.1.136, polysialic-acid O-acetyltransferase
Equation: [N-acetyl-alpha-D-neuraminosyl-(2->8)](n) + n acetyl-CoA = [N,O(9)-diacetyl-alpha-D-neuraminosyl-(2->8)](n) + n CoA
Left side:
- [N-acetyl-alpha-D-neuraminosyl-(2->8)](n): POLYMER:14315; formula H2O(C11H16NO8)n, charge (0)(-1)n; polymer of CHEBI:139252
- n x acetyl-CoA [acetyl-CoA(4−)]: CHEBI:57288; formula C23H34N7O17P3S, charge -4; SMILES CC(=O)SCCNC(=O)CCNC(=O)[C@H](O)C(C)(C)COP(=O)([O-])OP(=O)([O-])OC[C@H]1O[C@@H](n2cnc3c(N)ncnc32)[C@H](O)[C@@H]1OP(=O)([O-])[O-]
Right side:
- [N,O(9)-diacetyl-alpha-D-neuraminosyl-(2->8)](n): POLYMER:14317; formula H2O(C13H18NO9)n, charge (0)(-1)n; polymer of CHEBI:139286
- n x CoA [coenzyme A(4−)]: CHEBI:57287; formula C21H32N7O16P3S, charge -4; SMILES CC(C)(COP(=O)([O-])OP(=O)([O-])OC[C@H]1O[C@@H](n2cnc3c(N)ncnc32)[C@H](O)[C@@H]1OP(=O)([O-])[O-])[C@@H](O)C(=O)NCCC(=O)NCCS
Status: approved, chemically balanced.
Cross-references: MetaCyc RXN-15208; KEGG R07249

Enzymes curated in Swiss-Prot (1 proteins, 1 organisms):
- Escherichia coli O1:K1 / APEC: neuO, Polysialic acid O-acetyltransferase (A1ADJ6; experimental; PMID:15809431, PMID:17519228)

Literature: PMID:15809431, PMID:21390252, PMID:17519228
